Organism: Homo sapiens
Assembly: Heterotrimer

Components:
- SCN1B (Sodium channel regulatory subunit beta-1, UniProt Q07699), 1 copy
- SCN4B (Sodium channel regulatory subunit beta-4, UniProt Q8IWT1), 1 copy
- SCN2A (Sodium channel protein type 2 subunit alpha, UniProt Q99250), 1 copy

Disease: An autosomal dominant neurologic disorder characterized by episodic ataxia manifesting in the first years of life, early-onset seizures, difficulty walking, dizziness, slurred speech, headache, vomiting, and pain. The duration of ataxic episodes is heterogeneous. Most patients show episodes lasting minutes to maximum several hours, but periods lasting days up to weeks have been reported. Some patients have mildly delayed development with speech delay and/or autistic features or mildly impaired intellectual development [MONDO:0030064].; A complex neurodevelopmental disorder characterized by a range of developmental delays and epileptic encephalopathy phenotypes. Seizure onset is variable and intellectual disability is variable in presence and severity [MONDO:0100062].
Rhea reactions: RHEA:34963
Reactome: R-HSA-443632
Evidence: biological system reconstruction evidence based on paralogy evidence used in manual assertion (ECO:0005546)
References: PMID 22473783, PMID 22992729

Complex: Nav1.2 voltage-gated sodium channel complex, SCN1B-SCN4B variant
Complex Portal accession: CPX-8645

Voltage-gated sodium (Nav) channel required for the initiation and transmission of electrical impulses and carries Na+ inward across an excitable membrane. SNCA2 channels are found primarily in the central nervous system.

Properties: The heterotrimeric channel consists of a single pore-forming alpha subunit, a non-covalently linked beta1 or beta3 subunit, and a covalently disulfide-linked beta2 or beta4 subunit. The alpha-subunit has 24 transmembrane segments organized into four domains, each of which contains 6 segments (S1-S6). The first four segments (S1-S4) of each domain form the voltage-sensor domain, and S5, S6 and the pore-loop between them form the central pore through which Na+ ions travel down their electrochemical gradient..The intracellular ends of the four pore-lining S6 helices form an activation gate at the intracellular surface of the membrane whilst the loop connecting domains III and IV forms an inactivation gate.

Gene Ontology: voltage-gated sodium channel complex (GO:0001518); membrane depolarization during action potential (GO:0086010); voltage-gated sodium channel activity (GO:0005248)